Phosphoproteome Integration Reveals Patient-Specific Networks in Prostate Cancer.
Phosphoproteome Integration Reveals Patient-Specific Networks in Prostate Cancer. Justin M. Drake, et al. Cell. ;166(4):1041-1054. PMC4985183, F3

Enriched cancer hallmarks generated by dataset integration using TieDIE after inclusion of the phosphoproteomic and gene expression data relative to gene expression data alone (A). Several cancer hallmarks were enriched after inclusion of the phosphoproteomic data including the cell cycle pathway (B, red nodes), DNA repair pathway (D, yellow nodes), AKT/mTOR/MAPK pathway (F, blue nodes), and the nuclear receptor pathway (H, green nodes). Detailed analysis of each of these pathways revealed several common and unique players with high connectivity. Assessment of a select number of kinases and phosphoproteins from each network confirmed their elevated phosphorylation state (C, E, G, I) including some with direct phosphorylation on their enzymatic active residue (C, E). This supports the activation state of the networks observed. Black arrow represents phosphoresidues that result in enzymatic activity of the given protein. These defined subnetworks only contain genes that fall within both the curated hallmark gene sets and the previously generated scaffold network, with colored nodes corresponding to genes that are members of a hallmark and exclusive to the integrated network solution containing the phosphoproteomic data; grey genes are other scaffold members in the surrounding region. T-test was performed to calculate significance. *=p<0.05, **=p<0.01, ***=p<0.001, ****=p<0.0001. See also .

Candidate Homo sapiens genes, from OCR of the figure and alias matching: CTNNB1, MYC, KRAS, EGFR, ATM, APC, DMD, TSC1, AKT1, DNMT1, MAPK14, NIPBL, PRKDC, TK2, DAXX, PTK2, POLE, MYBL2, CBX3, TRIM33, CHAF1A, MDC1, EZH2, RB1, NEK3, SNAPC4, PARP1, ZCCHC8, TRIM24, CHD4, XPC, WRN, XRCC5, AR, REL, DNMT3A, PML, TRIM28, SUPT16H, RAD21, SUV39H1, MCM7, SNW1, EIF2AK2, PROM2, CREBBP, NUP214, PELP1, RPA1, MCM2, LATS1, CDK1, RPS6KA4, RPN1, PRKAA2, ARID4A, NCOA4, HSF1, CCND1, FKBP5, PTPN11, STK39, POU2F1, PIAS1, MCM6
